Relations of Homo sapiens SECTM1 in Comparative Toxicogenomics Database, through Pathway Commons
Pathway Commons computed the links between genes from records about chemicals. Many just mean that two genes share a chemical or a treatment in the cited papers.

SECTM1 has its expression controlled by TGFB1 [PMID 30165855].
SECTM1 is affected by 1-nitropyrene [PMID 19041380]; 17beta-estradiol [PMID 17404688, 30165855]; 2,2',5,5'-tetrachlorobiphenyl [PMID 36804509]; 2,3,7,8-tetrachlorodibenzodioxine [PMID 21632981, 21998131, 22903824]; Aflatoxin B2 alpha [PMID 30157460]; Arsenic Trioxide [PMID 19128835, 22521957]; N(alpha)-methyl-L-tryptophan [PMID 31054353]; benzo[a]pyrene [PMID 20064835, 20106945, 27901495]; birabresib [PMID 35486664]; cadmium dichloride [PMID 25596134]; calcitriol [PMID 21592394]; ceric oxide [PMID 24821434]; chloroacetaldehyde [PMID 25596134]; clodronic acid [PMID 25596134]; dicrotophos [PMID 28302478]; dioxygen [PMID 25596134]; doxorubicin [PMID 29803840]; entinostat [PMID 27188386]; iron dichloride [PMID 35984750]; kojic acid [PMID 16595896]; lucanthone [PMID 21148553]; methylisothiazolinone [PMID 31629900]; nickel atom [PMID 23195993, 25583101]; nickel sulfate [PMID 22714537]; perfluorooctanoic acid [PMID 37738295].
SECTM1 is affected by progesterone [PMID 17404688, 23012394]; sodium arsenite [PMID 22714537, 34032870]; tert-butyl hydroperoxide [PMID 15336504]; testosterone [PMID 21592394]; tris(2-butoxyethyl) phosphate [PMID 29024780]; urethane [PMID 28818685]; valproic acid [PMID 29154799].